EC 2.1.1.1: nicotinamide N-methyltransferase (BRENDA) (part 2 of 3)

Sartini, D.; Seta, R.; Pozzi, V.; Morganti, S.; Rubini, C.; Zizzi, A.; Tomasetti, M.; Santarelli, L.; Emanuelli, M. Role of nicotinamide N-methyltransferase in non-small cell lung cancer: in vitro effect of shRNA-mediated gene silencing on tumourigenicity (2015), Biol. Chem., 396, 225-234.
Organisms: Homo sapiens
Function: malfunction (shRNA-mediated gene silencing of NNMT leads to a significntl inhibition of cell proliferation and colony formation ability, downregulation of the enzyme significantly reduces the tumorigenicity of A-549 cells); physiological function (role of nicotinamide N-methyltransferase in non-small cell lung cancer)
Source tissue: A-549 cell; lung cancer cell; quantitative real-time PCR enzyme expression analysis; non-small cell lung cancer cell (the cells show enzyme overexpression compared to both tumor-adjacent and surrounding tissue)
Cloning: quantitative real-time PCR enzyme expression analysis in non-smalll cell lung cancer samples
Application: drug development (the enzyme might be a good molecular target for lung cancer therapy); pharmacology (the enzyme might be a good molecular target for lung cancer therapy)
Names used: NNMT

Bi, H.C.; Pan, Y.Z.; Qiu, J.X.; Krausz, K.W.; Li, F.; Johnson, C.H.; Jiang, C.T.; Gonzalez, F.J.; Yu, A.M. N-methylnicotinamide and nicotinamide N-methyltransferase are associated with microRNA-1291-altered pancreatic carcinoma cell metabolome and suppressed tumorigenesis (2014), Carcinogenesis, 35, 2264-2272.
Organisms: Homo sapiens
Natural substrates and products: S-adenosyl-L-methionine + nicotinamide -> S-adenosyl-L-homocysteine + 1-methylnicotinamide
Cofactors: S-adenosyl-L-methionine
Expression: up-regulated (gain-of-function non-coding micro-RNA-1291 miR-1291-altered PANC-1 cell function is associated with the increase in N-methylnicotinamide level and NNMT expression)
Source tissue: PANC-1 cell (sharp increase in nicotinamide N-methyltransferase (NNMT) mRNA level in miR-1291-expressing PANC-1 cells at elevated N-methylnicotinamide levels); pancreas
Variants: gain-of-function non-coding micro-RNA-1291 (miR-1291) transfected to PANC-1 cells lead to a significantly altered metabolome for the human pancreatic carcinoma cells, phenotype with a lower migration and invasion capacity as well as suppressed tumorigenesis in a xenograft tumor mouse model. A number of metabolites, including N-methylnicotinamide, involved in nicotinamide metabolism, and l-carnitine, isobutyryl-carnitine and isovaleryl-carnitine, involved in fatty acid metabolism, are elevated in miR-1291-expressing PANC-1. N-methylnicotinamide is elevated to the greatest extent associated with a sharp increase in nicotinamide N-methyltransferase (NNMT) mRNA level in miR-1291-expressing PANC-1 cells. The expression of NNMT mRNA is inversely correlated with pancreatic tumor size in the xenograft mouse model
Names used: NNMT

Sartini, D.; Morganti, S.; Guidi, E.; Rubini, C.; Zizzi, A.; Giuliante, R.; Pozzi, V.; Emanuelli, M. Nicotinamide N-methyltransferase in non-small cell lung cancer: promising results for targeted anti-cancer therapy (2013), Cell Biochem. Biophys., 67, 865-873.
Organisms: Homo sapiens
Natural substrates and products: S-adenosyl-L-methionine + nicotinamide -> S-adenosyl-L-homocysteine + 1-methylnicotinamide
Cofactors: S-adenosyl-L-methionine
Specific activity: quantitative enzyme activity analysis in 25 non-smalll cell lung cancer samples
Function: malfunction (shRNA-mediated gene silencing of NNMT leads to a significntl inhibition of cell proliferation and colony formation ability, downregulation of the enzyme significantly reduces the tumorigenicity of A-549 cells); physiological function (role of nicotinamide N-methyltransferase in non-small cell lung cancer)
Source tissue: A-549 cell; quantitative real-time PCR enzyme expression analysis; non-small cell lung cancer cell (the cells show enzyme overexpression compared to both tumor-adjacent and surrounding tissue)
pH optimum: 8.6 (assay at)
Temperature optimum: 37 °C (assay at)
Cloning: quantitative real-time PCR enzyme expression analysis in non-smalll cell lung cancer samples
Application: drug development (the enzyme might be a good molecular target for lung cancer therapy); pharmacology (the enzyme might be a good molecular target for lung cancer therapy)
Names used: NNMT

Thomas, M.G.; Saldanha, M.; Mistry, R.J.; Dexter, D.T.; Ramsden, D.B.; Parsons, R.B. Nicotinamide N-methyltransferase expression in SH-SY5Y neuroblastoma and N27 mesencephalic neurones induces changes in cell morphology via ephrin-B2 and Akt signalling (2013), Cell Death Dis., 4, e669.
Organisms: Homo sapiens
Natural substrates and products: S-adenosyl-L-methionine + nicotinamide -> S-adenosyl-L-homocysteine + 1-methylnicotinamide
Cofactors: S-adenosyl-L-methionine
Function: malfunction (the enzyme effects on neurons are reduced in cells lacking epinephrin EFNB2 or Akt); metabolism (the effects of enzyme NNMT expression in SH-SY5Y cells, e.g. protection against the toxicity of the Complex I (CxI) inhibitors 1-methyl-4-phenylpyridinium ion and rotenone, are mediated via increased CxI activity and ATP production and the sequential activation of the epinephrin EFNB2 and Akt signalling pathways); physiological function (the enzyme NNMT expression protects against neurotoxin-mediated cell death by increasing Complex I (CxI) activity, resulting in increased ATP synthesis, mediated via protection of the NDUFS3 subunit of CxI from degradation by increased 1-methylnicotinamide production. The enzyme expression increases neurite branching and the presynaptic marker synaptophysin, synaptophysin expression is induced by the enzyme. 1-Methylnicotinamide replicates the effects of enzyme NNMT expression upon SH-SY5Y neurite branching, effects of NNMT expression on neuron morphology and differentiation, overview. Recombinant NNMT-V5 expression in SH-SY5Y cells changes cellular morphology and increases dopamine uptake and release. The effects of enzyme NNMT expression in SH-SY5Y cells, e.g. protection against the toxicity of the Complex I (CxI) inhibitors 1-methyl-4-phenylpyridinium ion and rotenone, are mediated via increased CxI activity and ATP production and the sequential activation of the epinephrin EFNB2 and Akt signalling pathways. The enzyme NNMT reduces cholinergic phenotype but does not induce terminal differentiation)
Source tissue: no activity in the SH-SY5Y human neuroblastoma cell line and in N27 cells; neuron
Variants: enzyme expression in SH-SY5Y neuroblastoma and N27 mesencephalic neurones induces changes in cell morphology via ephrin-B2 and Akt signalling
Cloning: stable recombinant expression of enzyme NNMT in the SH-SY5Y human neuroblastoma cell line, which has no endogenous enzyme expression, at levels of activity comparable with that in Parkinson's disease brain, recombinant expression of enzyme NNMT in SH-SY5Y human neuroblastoma and N27 rat mesencephalic dopaminergic neurones increases neurite branching, synaptophysin expression and dopamine accumulation and release. Recombinant NNMT-V5 expression in SH-SY5Y cells changes cellular morphology and increases dopamine uptake and release. Transient expression of enzyme NNMT in N27 cells
Names used: NNMT

Yu, T.; Wang, Y.T.; Chen, P.; Li, Y.H.; Chen, Y.X.; Zeng, H.; Yu, A.M.; Huang, M.; Bi, H.C. Effects of nicotinamide N-methyltransferase on PANC-1 cells proliferation, metastatic potential and survival under metabolic stress (2015), Cell. Physiol. Biochem., 35, 710-721.
Organisms: Homo sapiens
Natural substrates and products: S-adenosyl-L-methionine + nicotinamide -> S-adenosyl-L-homocysteine + 1-methylnicotinamide
Cofactors: S-adenosyl-L-methionine
Function: malfunction (enzyme NNMT plays an important role in PANC-1 cell proliferation, metastatic potential and survival under metabolic stress. Enzyme silencing markedly reduces cell proliferation, whereas enzyme overexpression promotes cell growth moderately. Knockdown of NNMT also significantly suppresses the migration and invasion capacities of pancreatic cancer PANC-1 cells. Enzyme NNMT upregulation enhances cell migration and invasion capacities. In addition, NNMT knockdown cells are much less resistant to glucose deprivation and rapamycin as well as glycolytic inhibitor 2-deoxyglucose whereas NNMT-overexpressing cells show opposite effects although the effects are not so striking); physiological function (effect of enzyme NNMT expression on cell survival under metabolic stress, the enzyme promotes cell survival and growth and increases cell migration and invasion capacities , NNMT-expressing cells demonstrate enhanced resistance to rapamycin, phenotype, overview)
Source tissue: PANC-1 cell; pancreatic cancer cell
Variants: transfection of pancreatic cancer cell line PANC-1 with NNMT expression plasmid or small interfering RNA of NNMT to overexpress or knockdown intracellular NNMT expression, respectively. Enzyme silencing markedly reduces cell proliferation, whereas enzyme overexpression promotes cell growth moderately. Enzyme knockdown by specific siRNA
Cloning: recombinant enzyme overexpression in PANC-1 cells, quantitative real-time PCR enzyme expression analysis
Application: diagnostics (the enzyme may serve as a potential biomarker for tumor diagnosis and a therapeutic target); medicine (the enzyme may serve as a potential biomarker for tumor diagnosis and a therapeutic target)
Names used: NNMT

Mori, Y.; Sugawara, A.; Tsuji, M.; Kakamu, T.; Tsuboi, S.; Kanda, H.; Hayakawa, T.; Fukushima, T. Toxic effects of nicotinamide methylation on mouse brain striatum neuronal cells and its relation to manganese (2012), Environ. Health Prev. Med., 17, 371-376.
Organisms: Mus musculus
Natural substrates and products: S-adenosyl-L-methionine + nicotinamide -> S-adenosyl-L-homocysteine + 1-methylnicotinamide
Cofactors: S-adenosyl-L-methionine
Metals and ions: no effect on enzyme activity by Fe2+ and Mn2+, but Mn2+ reduces mouse CD1 brain striatum neuronal cell survival with less than 10% cells surviving at 0.1 mM Mn2+
Inhibitors (-): Cd2+; Cu2+
Function: malfunction (alterations in in vivo enzyme NNMT activity are believed to be negatively associated with gene polymorphism and environmental influences are also considered to be significant); nicotinamide and 1-methylnicotinamide are neurotoxic, chronic exposure to Mn2+ plays a role in idiopathic Parkinson's disease associated to 1-methylnicotinamide. But no metal-increased NNMT activity can be measured
Localisation: cytosol
Source tissue: brain; neuronal cell (CD1 brain striatum neuronal cells)
pH optimum: 8.6 (assay at)
Temperature optimum: 37 °C (assay at)
Names used: NNMT

Milani, Z.H.; Ramsden, D.B.; Parsons, R.B. Neuroprotective effects of nicotinamide N-methyltransferase and its metabolite 1-methylnicotinamide (2013), J. Biochem. Mol. Toxicol., 27, 451-456.
Organisms: Homo sapiens
Natural substrates and products: S-adenosyl-L-methionine + nicotinamide -> S-adenosyl-L-homocysteine + 1-methylnicotinamide
Cofactors: S-adenosyl-L-methionine
Function: recombinant ectopic expression of NNMT in enzyme-deficient SH-SY5Y human neuroblastoma cells increased adenosine triphosphate synthesis and complex I activity, effects of which are replicated by the addition of 1-methylnicotinamide. The enzyme expression protects against the toxicity of mitochondrial toxins and abolishes the toxic effects of KCN, 2,4-dinitrophenol, and 6-hydroxydopamine, and reduced that of rotenone, while 1-methylnicotinamide significantly reduces the toxicity of rotenone, but has no effect on the toxicity of KCN, 2,4-dinitrophenol, and 6-hydroxydopamine. The enzyme is cytoprotective against toxins that inhibit various aspects of mitochondrial function, which are not mediated solely via increased 1-methylnicotinamide production, but in combination with other unidentified mechanisms
Source tissue: brain (the enzyme is robustly expressed in neurones in all regions of the brain); no enzyme activity in SH-SY5Y human neuroblastoma cells; neuron
Cloning: recombinant ectopic expression of NNMT in enzyme-deficient SH-SY5Y human neuroblastoma cells increasing adenosine triphosphate synthesis and complex I activity
Names used: NNMT

Patel, M.; Vasaya, M.M.; Asker, D.; Parsons, R.B. HPLC-UV method for measuring nicotinamide N-methyltransferase activity in biological samples: evidence for substrate inhibition kinetics (2013), J. Chromatogr. B, 921-922, 87-95.
Organisms: Homo sapiens, Mus musculus, Oryctolagus cuniculus
Natural substrates and products: development and evaluation of a HPLC-UV method for measuring nicotinamide N-methyltransferase activity in biological samples, overview [Mus musculus, Homo sapiens, Oryctolagus cuniculus]; S-adenosyl-L-methionine + nicotinamide -> S-adenosyl-L-homocysteine + 1-methylnicotinamide [Mus musculus, Homo sapiens, Oryctolagus cuniculus]
Cofactors: S-adenosyl-L-methionine [Mus musculus, Homo sapiens, Oryctolagus cuniculus]
Activators (+): imipramine (slightly but significantly activates the mouse liver NNMT enzyme and also changes the kinetic parameters Vmax, Km and Ki) [Mus musculus]
Inhibitors (-): nicotinamide (the enzyme shows substrate inhibition kinetics) [Homo sapiens, Mus musculus, Oryctolagus cuniculus]
Ki: 3.57 mM for nicotinamide (pH 7.2, 37°C, liver homogenate) [Oryctolagus cuniculus]; 20.01 mM for nicotinamide (pH 7.2, 37°C, liver homogenate) [Homo sapiens]; 50.64 mM for nicotinamide (pH 7.2, 37°C, liver homogenate) [Mus musculus]
KM: Michaelis-Menten kinetics [Mus musculus, Homo sapiens]; Michaelis-Menten kinetics, the Km value cannot be determined using Michaelis-Menten kinetic modelling [Oryctolagus cuniculus]; 1.02 mM for nicotinamide (pH 7.2, 37°C, liver homogenate) [Mus musculus]; 1.36 mM for nicotinamide (pH 7.2, 37°C, liver homogenate) [Homo sapiens]
kcat: 1.02 s-1 for nicotinamide (pH 7.2, 37°C, liver homogenate) [Homo sapiens]
Localisation: cytosol [Mus musculus, Homo sapiens, Oryctolagus cuniculus]
Source tissue: liver [Mus musculus, Homo sapiens, Oryctolagus cuniculus]
pH optimum: 7.2 (assay at) [Mus musculus, Homo sapiens, Oryctolagus cuniculus]
Temperature optimum: 37 °C (assay at) [Mus musculus, Homo sapiens, Oryctolagus cuniculus]
Application: medicine (inhibition of NNMT activity is a promising therapeutic target for cancer therapy) [Homo sapiens]
Names used: NNMT [Mus musculus, Homo sapiens, Oryctolagus cuniculus]

Hong, S.; Moreno-Navarrete, J.M.; Wei, X.; Kikukawa, Y.; Tzameli, I.; Prasad, D.; Lee, Y.; Asara, J.M.; Fernandez-Real, J.M.; Maratos-Flier, E.; Pissios, P. Nicotinamide N-methyltransferase regulates hepatic nutrient metabolism through Sirt1 protein stabilization (2015), Nat. Med., 21, 887-894.
Organisms: Mus musculus, Mus musculus C57Bl6/J
Natural substrates and products: S-adenosyl-L-methionine + nicotinamide -> S-adenosyl-L-homocysteine + 1-methylnicotinamide [Mus musculus, Mus musculus C57Bl6/J]
Cofactors: S-adenosyl-L-methionine [Mus musculus]
Function: malfunction (suppression of hepatic Nnmt expression in vivo alters glucose and cholesterol metabolism. Primary hepatocytes with Nnmt knockdown have significantly lower hepatocyte glucose output (50%) and significantly lower expression of genes encoding both catalytic glucose-6-phosphatase (20%) and cytosolic phosphoenolpyruvate carboxykinase 1 (40%) compared with control hepatocytes. In contrast, primary hepatocytes in which Nnmt is overexpressed have 1.4fold higher glucose output, threefold higher expression of glucose-6-phosphatase and fourfold higher expression of phosphoenolpyruvate carboxykinase compared with control hepatocytes) [Mus musculus]; metabolism (enzyme Nnmt regulates glucose and cholesterol metabolism. Sirt1 is required for the metabolic actions of the enzyme, which regulates Sirt1 stability) [Mus musculus]; physiological function (nicotinamide N-methyltransferase is a metabolic regulator in adipocytes and also regulates hepatic nutrient metabolism through Sirt1 protein stabilization, the metabolic effects of the enzyme in the liver are mediated by its product 1-methylnicotinamide. Nnmt is a positive regulator of gluconeogenesis in primary hepatocytes. Methylation of nicotinamide by Nnmt is a major pathway for the clearance of excess vitamin B3 from the body) [Mus musculus]
Expression: hepatic expression of Nnmt is highly variable and correlates with multiple metabolic parameters in mice [Mus musculus]
Source tissue: hepatocyte (primary) [Mus musculus]; liver (hepatic expression of Nnmt is highly variable and correlates with multiple metabolic parameters in humans) [Mus musculus]
Names used: NNMT [Mus musculus]

Win, K.T.; Lee, S.W.; Huang, H.Y.; Lin, L.C.; Lin, C.Y.; Hsing, C.H.; Chen, L.T.; Li, C.F. Nicotinamide N-methyltransferase overexpression is associated with Akt phosphorylation and indicates worse prognosis in patients with nasopharyngeal carcinoma (2013), Tumour Biol., 34, 3923-3931.
Organisms: Homo sapiens
Protein: gene NNMT
Function: malfunction (nicotinamide N-methyltransferase overexpression is associated with Akt phosphorylation and indicates worse prognosis in patients with nasopharyngeal carcinoma); metabolism (NNMTexpression is significantly positively associated with pAkt/protein kinase B expression); physiological function (the enzyme is overexpressed in many human cancers and is associated with poor prognosis. Enzyme NNMT might play a significant role in tumor progression and shorter survival time in patients with nasopharyngeal carcinoma, and it might promote the activation of MMP-2 via a pathway that sequentially involves pAkt signaling pathway)
Expression: up-regulated (the NNMT gene is differentially upregulated in nasopharyngeal cancer tissues)
Source tissue: the enzyme is overexpressed in many human cancers and is associated with poor prognosis; nasopharyngeal carcinoma cell
Variants: forced NNMT overexpression strongly induces the invasive capacity in human embryonic kidney 293 cells
Cloning: gene NNMT, quantitative enzyme expression anaysis in 124 nasopharyngeal carcinoma samples, analysis of associations between NNMT and pAktSer473 expression and other important clinicopathologic variables, overview
Names used: NNMT

Swaminathan, S.; Birudukota, S.; Thakur, M.K.; Parveen, R.; Kandan, S.; Juluri, S.; Shaik, S.; Anand, N.N.; Burri, R.R.; Kristam, R.; Hallur, M.S.; Rajagopal, S.; Schreuder, H.; Langer, T.; Rudolph, C.; Ruf, S.; Dhakshinamoorthy, S.; Gosu, R.; Kannt, A. Crystal structures of monkey and mouse nicotinamide N-methyltransferase (NNMT) bound with end product, 1-methyl nicotinamide (2017), Biochem. Biophys. Res. Commun., 491, 416-422 .
Organisms: Macaca mulatta, Mus musculus
Protein: NNMT (F7ERX8) [Macaca mulatta]; Nnmt (O55239) [Mus musculus]
Substrates and products: S-adenosyl-L-methionine + nicotinamide -> S-adenosyl-L-homocysteine + 1-methylnicotinamide [Mus musculus, Macaca mulatta]
Inhibitors (-): 1-methyl nicotinamide (feedback inhibitor) [Macaca mulatta, Mus musculus]
Crystal structure: in complex with product, 1-methyl nicotinamide, and demethylated cofactor, S-adenosyl-homocysteine, to 1.88 A resolution. 1-methyl nicotinamide binds to the active site and it would be trapped in the active site due to the formation of the bridge between the pole and long C-terminal loop [Mus musculus, Macaca mulatta]

Thomas, M.G.; Sartini, D.; Emanuelli, M.; van Haren, M.J.; Martin, N.I.; Mountford, D.M.; Barlow, D.J.; Klamt, F.; Ramsden, D.B.; Reza, M.; Parsons, R.B. Nicotinamide N-methyltransferase catalyses the N-methylation of the endogenous beta-carboline norharman evidence for a novel detoxification pathway (2016), Biochem. J., 473, 3253-3267 .
Organisms: Homo sapiens
Protein: NNMT (P40261)
Substrates and products: S-adenosyl-L-methionine + norharman + H+ -> S-adenosyl-L-homocysteine + 2-N-methylnorharman
KM: 0.09 mM for norharman (pH 8.6, 37°C)
kcat: 0.0004 s-1 for norharman (pH 8.6, 37°C)
kcat/KM: 0.003 mM-1 s-1 for norharman (pH 8.6, 37°C)
Function: physiological function (cells expressing NMMT are less sensitive to beta-carbolines such as norharman)
Source tissue: kidney; SH-SY5Y cell

Loring, H.S.; Thompson, P.R. Kinetic mechanism of nicotinamide N-methyltransferase (2018), Biochemistry, 57, 5524-5532 .
Organisms: Homo sapiens
Protein: NNMT (P40261)
Substrates and products: NNMT uses a rapid equilibrium ordered mechanism, where NNMT first binds S-adenosyl-L-methionine, which is followed by nicotinamide. Methyl transfer occurs, and methylated nicotinamide and S-adenosylhomocysteine are released consecutively; S-adenosyl-L-methionine + nicotinamide -> S-adenosyl-L-homocysteine + 1-methylnicotinamide; S-adenosyl-L-methionine + quinoline -> S-adenosyl-L-homocysteine + N-methylquinoline
Inhibitors (-): 1-methylnicotinamide (product inhibition); S-adenosyl-L-homocysteine (product inhibition)
IC50: 0.0012 mM for S-adenosyl-L-homocysteine (substrate S-adenosyl-L-methionine, pH 8.6, 37°C); 0.002 mM for S-adenosyl-L-homocysteine (substrate quinoline, pH 8.6, 37°C); 0.023 mM for 1-methylnicotinamide (substrate quinoline, pH 8.6, 37°C)
KM: 0.003 mM for nicotinamide (pH 8.6, 37°C); 0.01 mM for S-adenosyl-L-methionine (pH 8.6, 37°C); 0.01 mM for Quinoline (pH 8.6, 37°C)
kcat: 0.008 s-1 for S-adenosyl-L-methionine (pH 8.6, 37°C); 0.011 s-1 for Quinoline (pH 8.6, 37°C); 0.014 s-1 for nicotinamide (pH 8.6, 37°C)
kcat/KM: 0.75 mM-1 s-1 for S-adenosyl-L-methionine (pH 8.6, 37°C); 1.1 mM-1 s-1 for Quinoline (pH 8.6, 37°C); 4.7 mM-1 s-1 for nicotinamide (pH 8.6, 37°C)
Cloning: expression in Escherichia coli
Purification: recombinant protein

Hong, S.; Zhai, B.; Pissios, P. Nicotinamide N-methyltransferase interacts with enzymes of the methionine cycle and regulates methyl donor metabolism (2018), Biochemistry, 57, 5775-5779 .
Organisms: Mus musculus
Protein: Nnmt (O55239)
Function: physiological function (Nnmt overexpression decreases S-adenosyl-L-methionine (SAM) levels and the SAM/S-adenosylhomocysteine (SAH) ratio both in vivo and in vitro. Nnmt knockdown does not change methyl donor balance in mouse primary hepatocytes but increases SAM levels and the SAM/SAH ratio when Gnmt, the dominantly expressed methyltransferase in liver, is simultaneously knocked down. Expression of enzymatically deficient Nnmt increases the SAM/SAH ratio. Proteins Bhmt, Mat1a, and Ahcy, components of the methionine cycle, interact with NNMT in liver. Mutant Nnmt increases the level of remethylation of homocysteine to SAM)
Source tissue: hepatocyte (primary hepatocyte)

Ruf, S.; Hallur, M.S.; Anchan, N.K.; Swamy, I.N.; Murugesan, K.R.; Sarkar, S.; Narasimhulu, L.K.; Putta, V.P.R.K.; Shaik, S.; Chandrasekar, D.V.; Mane, V.S.; Kadnur, S.V.; Suresh, J.; Bhamidipati, R.K.; Singh, M.; Burri, R.R.; Kristam, R.; Schreuder, H.; Czech, J.; Rudolph, C.; Marker, A.; Langer, T.; Mullangi, Novel nicotinamide analog as inhibitor of nicotinamide N-methyltransferase (2018), Bioorg. Med. Chem. Lett., 28, 922-925 .
Organisms: Homo sapiens
Protein: NNMT (P40261)
Inhibitors (-): 6-(methylamino)pyridine-3-carboxamide (compound inhibits NNMT enzymatic activity and reduces the formation of 1-methyl-nicotinamide by about 80% at 2 h when dosed in mice orally at 50 mg/kg); 6-methoxy-4-methylpyridine-3-carboxamide
IC50: 0.000588 mM for 6-(methylamino)pyridine-3-carboxamide (pH 7.5, 37°C); 0.000837 mM for 6-methoxy-4-methylpyridine-3-carboxamide (pH 7.5, 37°C)

Li, Q.; He, M.D.; Mao, L.; Wang, X.; Jiang, Y.L.; Li, M.; Lu, Y.H.; Yu, Z.P.; Zhou, Z. Nicotinamide N-methyltransferase suppression participates in nickel-induced histone H3 lysine9 dimethylation in BEAS-2B cells (2017), Cell. Physiol. Biochem., 41, 2016-2026 .
Organisms: Homo sapiens
Protein: NNMT (P40261)
Inhibitors (-): Nickel (exposure of BEAS-2B cells to induces NNMT repression at both the protein and mRNA levels)
Function: physiological function (exposure of BEAS-2B cells to nickel increases histone H3K9 dimethylation (H3K9me2), suppresses the expressions of H3K9me2-associated genes MAP2K3 and DKK1, and induces NNMT repression at both the protein and mRNA levels. Over-expression of NNMT inhibits nickel-induced H3K9me2 and alters the cellular SAM/SAH ratio); physiological function (exposure of BEAS-2B cells to nickel increases histone H3K9 dimethylation, suppresses the expressions of H3K9me2-associated genes MAP2K3 and DKK1, and induces NNMT repression at both the protein and mRNA levels. Overexpression of NNMT inhibits nickel-induced H3K9me2 and alters the cellular SAM/SAH ratio)
Expression: down-regulated (exposure of BEAS-2B cells to induces NNMT repression at both the protein and mRNA levels); down-regulated (exposure to nickel induces NNMT repression at both the protein and mRNA levels)
Source tissue: BEAS-2B cell

Kannt, A.; Pfenninger, A.; Teichert, L.; Toenjes, A.; Dietrich, A.; Schoen, M.R.; Kloeting, N.; Blueher, M. Association of nicotinamide-N-methyltransferase mRNA expression in human adipose tissue and the plasma concentration of its product, 1-methylnicotinamide, with insulin resistance (2015), Diabetologia, 58, 799-808 .
Organisms: Homo sapiens
Protein: NNMT (P40261)
Expression: up-regulated (patients with manifest type 2 diabetes have an approximately twofold higher NNMTexpression both in omental and subcutaneous white adipose tissue compared with controls)
Source tissue: white adipose tissue
Application: medicine (patients with manifest type 2 diabetes have an approximately twofold higher NNMT expression both in omental and subcutaneous white adipose tissue compared with controls. Plasma 1-methylnicotinamide concentration correlates with increased tissue NNMT expression and the degree of insulin resistance)

van Haren, M.J.; Thomas, M.G.; Sartini, D.; Barlow, D.J.; Ramsden, D.B.; Emanuelli, M.; Klamt, F.; Martin, N.I.; Parsons, R.B. The kinetic analysis of the N-methylation of 4-phenylpyridine by nicotinamide N-methyltransferase Evidence for a novel mechanism of substrate inhibition (2018), Int. J. Biochem. Cell Biol., 98, 127-136 .
Organisms: Homo sapiens
Protein: NNMT (P40261)
Substrates and products: S-adenosyl-L-methionine + 4-phenylpyridine -> S-adenosyl-L-homocysteine + 1-methyl-4-phenylpyridine (poor substrate)
Inhibitors (-): Dimethylsulfoxide (competitive, about 82% inhibition at 1% v/v)
Ki: 4 mM for Dimethylsulfoxide (substrate concentration above 2.5 mM, pH not specified in the publication, temperature not specified in the publication); 34 mM for Dimethylsulfoxide (substrate concentration below 2.5 mM, pH not specified in the publication, temperature not specified in the publication)
KM: 0.125 mM for 4-phenylpyridine (pH not specified in the publication, temperature not specified in the publication)
kcat: 0.000093 s-1 for 4-phenylpyridine (pH not specified in the publication, temperature not specified in the publication)
kcat/KM: 0.0008 mM-1 s-1 for 4-phenylpyridine (pH not specified in the publication, temperature not specified in the publication)
Specific activity: 0.000028 µmol/min/mg (substrate 1-methyl-4-phenylpyridine, pH not specified in the publication, temperature not specified in the publication)
Function: physiological function (the expression of NNMT in the SH-SY5Y cell-line has no effect on cell death, viability, ATP content or mitochondrial membrane potential)
Crystal structure: in silico molecular docking. Substrate 4-phenylpyridine binds to the active site of NNMT in two non-redundant poses, one a substrate binding mode and the other an inhibitory mode
Names used: NNMT

Neelakantan, H.; Wang, H.Y.; Vance, V.; Hommel, J.D.; McHardy, S.F.; Watowich, S.J. Structure-activity relationship for small molecule inhibitors of nicotinamide N-methyltransferase (2017), J. Med. Chem., 60, 5015-5028 .
Organisms: Homo sapiens
Protein: NNMT (P40261)
Inhibitors (-): 1,3-dimethylquinolin-1-ium; 1,4-dimethylquinolin-1-ium; 1,5-dimethylquinolin-1-ium; 1,8-dimethylquinolin-1-ium; 1-ethyl-4-methylquinolin-1-ium; 1-ethyl-6-fluoro-4-methylquinolin-1-ium; 1-ethyl-8-methylquinolin-1-ium; 1-methyl-3-(methylamino)quinolin-1-ium; 2-amino-1-methylquinolin-1-ium; 3-amino-1-methylquinolin-1-ium; 3-amino-2-methylisoquinolin-2-ium; 3-amino-6-fluoro-1-methylquinolin-1-ium; 5-amino-1-methylquinolin-1-ium; 6-fluoro-1-methylquinolin-1-ium; 7-amino-1-methylquinolin-1-ium
IC50: 0.0012 mM for 3-amino-6-fluoro-1-methylquinolin-1-ium (pH 8.6, 37°C); 0.0012 mM for 5-amino-1-methylquinolin-1-ium (pH 8.6, 37°C); 0.0018 mM for 1,8-dimethylquinolin-1-ium (pH 8.6, 37°C); 0.0026 mM for 7-amino-1-methylquinolin-1-ium (pH 8.6, 37°C); 0.0029 mM for 3-amino-1-methylquinolin-1-ium (pH 8.6, 37°C); 0.0031 mM for 1-ethyl-8-methylquinolin-1-ium (pH 8.6, 37°C); 0.0036 mM for 1-ethyl-6-fluoro-4-methylquinolin-1-ium (pH 8.6, 37°C); 0.0046 mM for 1,5-dimethylquinolin-1-ium (pH 8.6, 37°C); 0.0057 mM for 6-fluoro-1-methylquinolin-1-ium (pH 8.6, 37°C); 0.0063 mM for 2-amino-1-methylquinolin-1-ium (pH 8.6, 37°C); 0.0063 mM for 3-amino-2-methylisoquinolin-2-ium (pH 8.6, 37°C); 0.0069 mM for 1,3-dimethylquinolin-1-ium (pH 8.6, 37°C); 0.0075 mM for 1,4-dimethylquinolin-1-ium (pH 8.6, 37°C); 0.0087 mM for 1-ethyl-4-methylquinolin-1-ium (pH 8.6, 37°C); 0.0099 mM for 1-methyl-3-(methylamino)quinolin-1-ium (pH 8.6, 37°C)
Crystal structure: docking of inhibitors to the NNMT nicotinamide-binding site produces a robust correlation between ligand-enzyme interaction docking scores and experimentally calculated IC50 values
Cloning: expression in Escherichia coli

Babault, N.; Allali-Hassani, A.; Li, F.; Fan, J.; Yue, A.; Ju, K.; Liu, F.; Vedadi, M.; Liu, J.; Jin, J. Discovery of bisubstrate inhibitors of nicotinamide N-methyltransferase (NNMT) (2018), J. Med. Chem., 61, 1541-1551 .
Organisms: Homo sapiens
Protein: NNMT (P40261)
Substrates and products: S-adenosyl-L-methionine + nicotinamide -> S-adenosyl-L-homocysteine + 1-methylnicotinamide
Inhibitors (-): 5'-[[(3S)-3-amino-3-carboxypropyl][(3-carbamoylphenyl)methyl]amino]-5'-deoxyadenosine (bisubstrate inhibitor, competitive with respect to S-adenosyl-L-methionine, noncompetitive with respect to nicotinamide)
IC50: 0.014 mM for 5'-[[(3S)-3-amino-3-carboxypropyl][(3-carbamoylphenyl)methyl]amino]-5'-deoxyadenosine (pH 7.5, temperature not specified in the publication)
KM: 0.02 mM for nicotinamide (pH 7.5, temperature not specified in the publication); 0.024 mM for S-adenosyl-L-methionine (pH 7.5, temperature not specified in the publication)
kcat: 0.068 s-1 for S-adenosyl-L-methionine (pH 7.5, temperature not specified in the publication)
Crystal structure: in complex with inhibitor 5'-[[(3S)-3-amino-3-carboxypropyl][(3-carbamoylphenyl)methyl]amino]-5'-deoxyadenosine
Cloning: expression in Escherichia coli

Chen, D.; Li, L.; Diaz, K.; Iyamu, I.D.; Yadav, R.; Noinaj, N.; Huang, R. Novel propargyl-linked bisubstrate analogues as tight-binding inhibitors for nicotinamide N-methyltransferase (2019), J. Med. Chem., 62, 10783-10797 .
Organisms: Homo sapiens
Protein: NNMT (P40261)
Inhibitors (-): 5'-[(3-amino-3-carboxypropyl)[3-(3-carbamoyl-4-methylphenyl)prop-2-yn-1-yl]amino]-5'-deoxyadenosine; 5'-[(3-amino-3-carboxypropyl)[3-(3-carbamoylphenyl)prop-2-yn-1-yl]amino]-5'-deoxyadenosine (compound exhibits around 1000fold selectivity for NNMT over other methyltransferases and almost 100fold selectivity for S-5'-adenosyl-L-homocysteine hydrolase); 5'-[(3-amino-3-carboxypropyl)[3-(5-carbamoyl-2-methoxyphenyl)prop-2-yn-1-yl]amino]-5'-deoxyadenosine; 5'-[[(3S)-3-amino-3-carboxypropyl][4-(3-carbamoylphenyl)butyl]amino]-5'-deoxyadenosine
IC50: 0.0000068 mM for 5'-[(3-amino-3-carboxypropyl)[3-(3-carbamoylphenyl)prop-2-yn-1-yl]amino]-5'-deoxyadenosine (pH 7.5, 37°C); 0.000016 mM for 5'-[(3-amino-3-carboxypropyl)[3-(3-carbamoyl-4-methylphenyl)prop-2-yn-1-yl]amino]-5'-deoxyadenosine (pH 7.5, 37°C); 0.000043 mM for 5'-[[(3S)-3-amino-3-carboxypropyl][4-(3-carbamoylphenyl)butyl]amino]-5'-deoxyadenosine (pH 7.5, 37°C); 0.000052 mM for 5'-[(3-amino-3-carboxypropyl)[3-(5-carbamoyl-2-methoxyphenyl)prop-2-yn-1-yl]amino]-5'-deoxyadenosine (pH 7.5, 37°C)
Crystal structure: in complex with inhibitors (S)-amino-4-((((2R,3S,4R,5R)-5-(6-amino-9H-purin-9-yl)-3,4-dihydroxytetrahydrofuran-2-yl)methyl)(3-(3-carbamoylphenyl)propyl)amino)butanoic acid and (S)-2-amino-4-((((2R,3S,4R,5R)-5-(6-amino-9H-purin-9-yl)-3,4-dihydroxytetrahydrofuran-2-yl)methyl)(3-(3-carbamoylphenyl)prop-2-yn-1-yl)amino)butanoic acid
Cloning: expression in Escherichia coli